Relations of Homo sapiens WNT11 in Comparative Toxicogenomics Database, through Pathway Commons
This database curates links between chemicals and genes. Its gene-to-gene pairs are inferred by rule, often only because both genes are linked to the same chemical, so the cited papers may not show a direct effect.

WNT11 has its expression controlled by INS [PMID 28628672].
WNT11 is affected by 2,3,7,8-tetrachlorodibenzodioxine [PMID 20106945, 21632981, 36370075]; 3-isobutyl-1-methyl-7H-xanthine [PMID 28628672]; 4,4'-sulfonyldiphenol [PMID 27685785]; Arsenic [PMID 25304211]; BKM120 [PMID 36139627]; Copper [PMID 30911355]; S-(1,2-dichlorovinyl)-L-cysteine [PMID 35811015]; aflatoxin B1 [PMID 27153756]; aldehyde [PMID 25014914]; amosite asbestos [PMID 29626692]; benzo[a]pyrene [PMID 20106945, 21632981, 22316170, 27901495]; bis(2-ethylhexyl) phthalate [PMID 31163220]; bisphenol A [PMID 28628672]; butanal [PMID 26079696]; cadmium atom [PMID 31738976]; cadmium dichloride [PMID 20478370, 34905088]; chelator [PMID 30911355]; cisplatin [PMID 27392435]; copper(II) sulfate [PMID 19549813]; crocidolite asbestos [PMID 29626692]; deguelin [PMID 19861542]; dexamethasone [PMID 28628672]; dimethyl sulfoxide [PMID 24834073]; disodium selenite [PMID 18175754]; doxorubicin [PMID 29803840].
WNT11 is affected by fenfluramine [PMID 22140631]; fluvastatin [PMID 16996129]; indometacin [PMID 28628672]; leflunomide [PMID 28988120]; lipopolysaccharide [PMID 35811015]; pentanal [PMID 26079696]; perfluorooctanoic acid [PMID 31896193]; permethrin [PMID 37047231]; progesterone [PMID 31896193]; propanal [PMID 26079696]; quercetin [PMID 21632981]; raloxifene hydrochloride [PMID 15849065]; silicon dioxide [PMID 25895662]; sodium arsenite [PMID 16014739, 29301061, 32844245, 34032870, 37682722]; sotorasib [PMID 36139627]; sunitinib [PMID 31533062]; trametinib [PMID 36139627]; urethane [PMID 28818685]; valproic acid [PMID 28001369, 29154799]; zoledronic acid [PMID 16996129].